MCPH1: innate immunity interactions
Curated in InnateDB. Organism: Homo sapiens.

- PHF11 interacts with MCPH1 (physical association). two hybrid array, PMID 21988832